# Terpene cyclase pyr4 (gene PYR4, UniProt Q4WLD2, HMDBP14141); also called Pyripyropene synthesis protein 4

Organism: Aspergillus fumigatus Af293
EC: 4.2.3.-
Specific function: Terpene cyclase; part of the gene cluster that mediates the biosynthesis of pyripyropene A, a specific human acyl-coenzyme A:cholesterol acyltransferase 2 inhibitor (PubMed:20861902). The first step of the pathway is the synthesis of nicotinyl-CoA from nicotinic acid by the nicotinic acid-CoA ligase pyr1 (PubMed:20861902). Nicotinyl-CoA is then a substrate of polyketide synthase pyr2 to produce 4-hydroxy-6-(3-pyridinyl)-2H-pyran-2-one (HPPO) which is further prenylated by the polyprenyl transferase pyr6 to yield farnesyl-HPPO (PubMed:20861902). The next steps consist of an epoxidation of farnesyl-HPPO to epoxyfarnesyl-HPPO by FAD-dependent monooxygenase pyr5 and a cyclization of the terpenoid portion by the terpene cyclase pyr4 to yield deacetyl-pyripyropene E (PubMed:20861902). The 2 cytochrome P450 monooxygenases pyr3 and pyr9, and the 2 acetyltransferases pyr7 and pyr8 are involved in the conversion of deacetyl-pyripyropene E into pyripyropene A through several cycles of oxidation and acetylation steps (PubMed:20861902). Pyr7 acetylates deacetyl-pyripyropene E to pyripyropene E which is oxidized to 11-deacetyl-pyripyropene O by pyr3, which is in turn acetylated into pyripyropene O by pyr8 (PubMed:21224862, PubMed:26019565). Pyripyropene O is then oxidized to deacetyl-pyripyropene A by pyr9 (PubMed:21224862). Deacetyl-pyripyropene A is finally acetylated to pyripyropene A by pyr8 (PubMed:26019565).

## Associated metabolites
Pyripyropene A

## Pathways
Biosynthesis of secondary metabolites (map01110); Indole diterpene alkaloid biosynthesis (map00403); terpenoid biosynthesis

## Gene Ontology
Biological process: terpenoid biosynthetic process
Cellular component: integral to membrane
Molecular function: lyase activity

## References
PMID 16372009, PMID 8534106, PMID 18997389, PMID 19571395, PMID 21224862, PMID 26019565, PMID 20861902